Adams2003 - Thrombin Inhibitors (BioModels MODEL1808150002)

Organism: Homo sapiens
Publication: PMID 12871372
Annotated as: GO:0007596

Mathematical model of blood coagulation. Reused Hockin et al. 2002 model. Simulation of thrombin inhibitors: Hirudin, Hirulog, Argatroban, Melagatran and Efegatran.

Compartments: compartment (size 1)

Species
- TF: initial 1e-11; UniProt P13726 F3
- TF_VII: initial 0; UniProt P08709 F7; UniProt P13726 F3
- VII: initial 1e-08; UniProt P08709 F7
- TF_VIIa: initial 0; UniProt P08709 F7; UniProt P13726 F3
- VIIa: initial 1e-10; UniProt P08709 F7
- Xa: initial 0; UniProt P00742 F10
- IIa: initial 0; UniProt P00734 F2
- TF_VIIa_X: initial 0; UniProt P00742 F10; UniProt P08709 F7; UniProt P13726 F3
- X: initial 1.6e-07; UniProt P00742 F10
- TF_VIIa_Xa: initial 0; UniProt P00742 F10; UniProt P08709 F7; UniProt P13726 F3
- IX: initial 9e-08; UniProt P00740 F9
- TF_VIIa_IX: initial 0; UniProt P00740 F9; UniProt P08709 F7; UniProt P13726 F3
- IXa: initial 0; UniProt P00740 F9
- II: initial 1.4e-06; UniProt P00734 F2
- VIII: initial 7e-10; UniProt P00451 F8
- VIIIa: initial 0; UniProt P00451 F8
- IXa_VIIIa: initial 0; UniProt P00451 F8; UniProt P00740 F9
- IXa_VIIIa_X: initial 0; UniProt P00451 F8; UniProt P00740 F9; UniProt P00742 F10
- VIIIa1_L: initial 0; UniProt P00451 F8
- VIIIa2: initial 0; UniProt P00451 F8
- V: initial 2e-08; UniProt P12259 F5
- Va: initial 0; UniProt P12259 F5
- Xa_Va: initial 0; UniProt P00742 F10; UniProt P12259 F5
- Xa_Va_II: initial 0; UniProt P00734 F2; UniProt P00742 F10; UniProt P12259 F5
- mIIa: initial 0; UniProt P00734 F2
- TFPI: initial 2.5e-09; UniProt P10646 TFPI
- Xa_TFPI: initial 0; UniProt P00742 F10; UniProt P10646 TFPI
- TF_VIIa_Xa_TFPI: initial 0; UniProt P00742 F10; UniProt P08709 F7; UniProt P10646 TFPI; UniProt P13726 F3
- ATIII: initial 3.4e-06; UniProt P01008 SERPINC1
- Xa_ATIII: initial 0; UniProt P00742 F10; UniProt P01008 SERPINC1
- mIIa_ATIII: initial 0; UniProt P00734 F2; UniProt P01008 SERPINC1
- IXa_ATIII: initial 0; UniProt P00740 F9; UniProt P01008 SERPINC1
- IIa_ATIII: initial 0; UniProt P00734 F2; UniProt P01008 SERPINC1
- TF_VIIa_ATIII: initial 0; UniProt P01008 SERPINC1; UniProt P08709 F7; UniProt P13726 F3
- Hirudin: initial 0
- Hirulog: initial 0
- Argatroban: initial 0
- Melagatran: initial 0
- Efegatran: initial 0
- Hirudin:IIa: symbol Hirudin_IIa; initial 0
- Hirulog:IIa: symbol Hirulog_IIa; initial 0
- Argatroban:IIa: symbol Argatroban_IIa; initial 0
- Melagatran:IIa: symbol Melagatran_IIa; initial 0
- Efegatran:IIa: symbol Efegatran_IIa; initial 0
- Hirudin:mIIa: symbol Hirudin_mIIa; initial 0
- Hirulog:mIIa: symbol Hirulog_mIIa; initial 0
- Argatroban:mIIa: symbol Argatroban_mIIa; initial 0
- Melagatran:mIIa: symbol Melagatran_mIIa; initial 0
- Efegatran:mIIa: symbol Efegatran_mIIa; initial 0

Reactions
1. R01: TF + VII <=> TF_VII
   rate = compartment_1 * (k2 * TF * VII - k1 * TF_VII)
2. R02: TF + VIIa <=> TF_VIIa
   rate = compartment_1 * (k4 * TF * VIIa - k3 * TF_VIIa)
3. R03: TF_VIIa + VII => TF_VIIa + VIIa
   rate = compartment_1 * k5 * TF_VIIa * VII
4. R04: Xa + VII => Xa + VIIa
   rate = compartment_1 * k6 * Xa * VII
5. R05: IIa + VII => IIa + VIIa
   rate = compartment_1 * k7 * IIa * VII
6. R06: TF_VIIa + X <=> TF_VIIa_X
   rate = compartment_1 * (k9 * TF_VIIa * X - k8 * TF_VIIa_X)
7. R07: TF_VIIa + Xa <=> TF_VIIa_Xa
   rate = compartment_1 * (k12 * TF_VIIa * Xa - k11 * TF_VIIa_Xa)
8. R08: TF_VIIa + IX <=> TF_VIIa_IX
   rate = compartment_1 * (k14 * TF_VIIa * IX - k13 * TF_VIIa_IX)
9. R09: Xa + II => Xa + IIa
   rate = compartment_1 * k16 * Xa * II
10. R10: IIa + VIII => IIa + VIIIa
   rate = compartment_1 * k17 * IIa * VIII
11. R11: IXa + VIIIa <=> IXa_VIIIa
   rate = compartment_1 * (k19 * IXa * VIIIa - k18 * IXa_VIIIa)
12. R12: IXa_VIIIa + X <=> IXa_VIIIa_X
   rate = compartment_1 * (k21 * IXa_VIIIa * X - k20 * IXa_VIIIa_X)
13. R13: VIIIa <=> VIIIa1_L + VIIIa2
   rate = compartment_1 * (k24 * VIIIa - k23 * VIIIa1_L * VIIIa2)
14. R14: IXa_VIIIa_X => VIIIa1_L + VIIIa2 + X + IXa
   rate = compartment_1 * k25 * IXa_VIIIa_X
15. R15: IXa_VIIIa => VIIIa1_L + VIIIa2 + IXa
   rate = compartment_1 * k25 * IXa_VIIIa
16. R16: IIa + V => IIa + Va
   rate = compartment_1 * k26 * IIa * V
17. R17: Xa + Va <=> Xa_Va
   rate = compartment_1 * (k28 * Xa * Va - k27 * Xa_Va)
18. R18: Xa_Va + II <=> Xa_Va_II
   rate = compartment_1 * (k30 * Xa_Va * II - k29 * Xa_Va_II)
19. R19: mIIa + Xa_Va => IIa + Xa_Va
   rate = compartment_1 * k32 * mIIa * Xa_Va
20. R20: Xa + TFPI <=> Xa_TFPI
   rate = compartment_1 * (k34 * Xa * TFPI - k33 * Xa_TFPI)
21. R21: TF_VIIa_Xa + TFPI <=> TF_VIIa_Xa_TFPI
   rate = compartment_1 * (k36 * TF_VIIa_Xa * TFPI - k35 * TF_VIIa_Xa_TFPI)
22. R22: TF_VIIa + Xa_TFPI => TF_VIIa_Xa_TFPI
   rate = compartment_1 * k37 * TF_VIIa * Xa_TFPI
23. R23: Xa + ATIII => Xa_ATIII
   rate = compartment_1 * k38 * Xa * ATIII
24. R24: mIIa + ATIII => mIIa_ATIII
   rate = compartment_1 * k39 * mIIa * ATIII
25. R25: IXa + ATIII => IXa_ATIII
   rate = compartment_1 * k40 * IXa * ATIII
26. R26: IIa + ATIII => IIa_ATIII
   rate = compartment_1 * k41 * IIa * ATIII
27. R27: TF_VIIa + ATIII => TF_VIIa_ATIII
   rate = compartment_1 * k42 * TF_VIIa * ATIII
28. R06b: TF_VIIa_X => TF_VIIa_Xa
   rate = compartment_1 * k10 * TF_VIIa_X
29. R08b: TF_VIIa_IX => TF_VIIa + IXa
   rate = compartment_1 * k15 * TF_VIIa_IX
30. R12b: IXa_VIIIa_X => IXa_VIIIa + Xa
   rate = compartment_1 * k22 * IXa_VIIIa_X
31. R18b: Xa_Va_II => Xa_Va + mIIa
   rate = compartment_1 * k31 * Xa_Va_II
32. Hirudin - IIa: Hirudin + IIa <=> Hirudin:IIa
   rate = compartment_1 * (k1 * Hirudin * IIa - k2 * Hirudin_IIa)
   with k1 = 2.9e+08, k2 = 1.7e-05
33. Hirulog - IIa: Hirulog + IIa <=> Hirulog:IIa
   rate = compartment_1 * (k1 * Hirulog * IIa - k2 * Hirulog_IIa)
   with k1 = 4.3e+08, k2 = 0.82
34. Argatroban - IIa: Argatroban + IIa <=> Argatroban:IIa
   rate = compartment_1 * (k1 * Argatroban * IIa - k2 * Argatroban_IIa)
   with k1 = 3.3e+07, k2 = 0.33
35. Melagatran - IIa: Melagatran + IIa <=> Melagatran:IIa
   rate = compartment_1 * (k1 * Melagatran * IIa - k2 * Melagatran_IIa)
   with k1 = 1.2e+07, k2 = 0.036
36. Efegatran - IIa: Efegatran + IIa <=> Efegatran:IIa
   rate = compartment_1 * (k1 * Efegatran * IIa - k2 * Efegatran_IIa)
   with k1 = 850000, k2 = 0.0015
37. Hirudin - mIIa: Hirudin + mIIa <=> Hirudin:mIIa
   rate = compartment_1 * (k1 * Hirudin * mIIa - k2 * Hirudin_mIIa)
   with k1 = 2.9e+08, k2 = 1.7e-05
38. Hirulog - mIIa: Hirulog + mIIa <=> Hirulog:mIIa
   rate = compartment_1 * (k1 * Hirulog * mIIa - k2 * Hirulog_mIIa)
   with k1 = 4.3e+08, k2 = 0.82
39. Argatroban - mIIa: Argatroban + mIIa <=> Argatroban:mIIa
   rate = compartment_1 * (k1 * Argatroban * mIIa - k2 * Argatroban_mIIa)
   with k1 = 3.3e+07, k2 = 0.33
40. Melagatran - mIIa: Melagatran + mIIa <=> Melagatran:mIIa
   rate = compartment_1 * (k1 * Melagatran * mIIa - k2 * Melagatran_mIIa)
   with k1 = 1.2e+07, k2 = 0.036
41. Efegatran - mIIa: Efegatran + mIIa <=> Efegatran:mIIa
   rate = compartment_1 * (k1 * Efegatran * mIIa - k2 * Efegatran_mIIa)
   with k1 = 850000, k2 = 0.0015

Rules and equations
- IIa_plus_1_2mIIa = IIa + 1.2 * mIIa

Parameters
k1 = 0.0031; k2 = 3.2e+06; k3 = 0.0031; k4 = 2.3e+07; k5 = 440000; k6 = 1.3e+07; k7 = 23000; k8 = 1.05; k9 = 2.5e+07; k10 = 6; k11 = 19; k12 = 2.2e+07
k13 = 2.4; k14 = 1e+07; k15 = 1.8; k16 = 7500; k17 = 2e+07; k18 = 0.005; k19 = 1e+07; k20 = 0.001; k21 = 1e+08; k22 = 8.2; k23 = 22000; k24 = 0.006
k25 = 0.001; k26 = 2e+07; k27 = 0.2; k28 = 4e+08; k29 = 103; k30 = 1e+08; k31 = 63.5; k32 = 1.5e+07; k33 = 0.00036; k34 = 900000; k35 = 0.00011; k36 = 3.2e+08
k37 = 5e+07; k38 = 1500; k39 = 7100; k40 = 490; k41 = 7100; k42 = 230; plot_curve_clot_time = 0

Events
- Clot time: when IIa_plus_1_2mIIa > 1e-08, set plot_curve_clot_time = time